Eliglustat tartrate (JAN/USAN)
KEGG drug D09894
Also called: Eliglustat hemitartrate; Cerdelga (TN)

Properties:
  Formula: (C23H36N2O4)2. C4H6O6
  Exact mass: 958.5515
  Mol weight: 959.17

Efficacy:
  Lysosomal storage disease treatment, Glucosylceramide synthase inhibitor

Diseases:
  Gaucher disease type 1

Targets:
  UGCG

Pathways of the targets:
  Sphingolipid metabolism (hsa00600)

Networks:
  Sphingolipid degradation (nt06014)

Metabolism:
  Enzyme: CYP2D6; CYP3A4
  Transporter: ABCB1

Class:
  Metabolizing enzyme substrate
  DG01644  CYP2D6 substrate
  DG01633  CYP3A/CYP3A4 substrate
  DG02913  CYP3A4 substrate
  Transporter substrate
  DG01665  ABCB1 substrate

Classification:
  Anatomical Therapeutic Chemical (ATC) classification > A ALIMENTARY TRACT AND METABOLISM > A16 OTHER ALIMENTARY TRACT AND METABOLISM PRODUCTS > A16A OTHER ALIMENTARY TRACT AND METABOLISM PRODUCTS > A16AX Various alimentary tract and metabolism products > A16AX10 Eliglustat
  USP drug classification > Genetic, Enzyme, or Protein Disorder: Replacement, Modifiers, Treatment > Eliglustat
  Therapeutic category of drugs in Japan > 3  Agents affecting metabolism > 39  Other agents affecting metabolism > 399  Miscellaneous > 3999  Others
  Drug groups > Metabolizing enzyme substrate > DG01644  CYP2D6 substrate > DG00148  Eliglustat
  Drug groups > Metabolizing enzyme substrate > DG01633  CYP3A/CYP3A4 substrate > DG02913  CYP3A4 substrate > DG00148  Eliglustat
  Drug groups > Transporter substrate > DG01665  ABCB1 substrate > DG00148  Eliglustat
  Target-based classification of drugs > Enzymes > Transferases (EC2) > Hexosyltransferases > UGCG
  New drug approvals in the USA [br08319.html] > New molecular entities and new therapeutic biological products
  New drug approvals in Europe [br08329.html] > European public assessment reports (EPAR) authorised medicine
  New drug approvals in Japan [br08318.html] > Drugs with new active ingredients
  New drug approvals in the USA, Europe and Japan [br08328.html] > Approval dates by FDA, EMA and PMDA
  Drug metabolizing enzymes and transporters [br08309.html] > Drug metabolizing enzymes
  Drug metabolizing enzymes and transporters [br08309.html] > Drug transporters
  Pharmacogenomic biomarkers [br08341.html] > Germline mutations in genetic disorder treatments

Comment:
  Therapeutic category: 3999
  ATC code: A16AX10
  Chemical structure group: DG00148
  Product (DG00148): D09894<JP/US>

Cross-references:
  CAS: 928659-70-5
  PubChem: 135626643
  LigandBox: D09894
